Scheme of putative reactions that generate the major early-eluting metabolites of TPT sulfonate observed in mouse plasma
TPT sulfonate, a single, oral dose schistosomicidal prodrug: In vivo efficacy, disposition and metabolic profiling. Alan R. Wolfe, et al. Int J Parasitol Drugs Drug Resist. 2018 Dec;8(3):571-586. PMC6287543, F9

Scheme of putative reactions that generate the major early-eluting metabolites of TPT sulfonate observed in mouse plasma. Sequential desulfations form three pairs of compounds with a mass difference of 80 (see ). All of these metabolites except the m/z 270 were also identified in hepatocyte incubations (B). Diagonal arrows represent a possible alternate pathway in which phenyl oxidation precedes sulfhydryl oxidation.
